Caption: Stem cell models in the colon. (a) Normal. During the normal state, each crypt has rare stem cells located near the base of the crypt. Constituents of the surrounding microenvironment include the endothelium, stromal fibroblasts and immune cells, including monocytes and lymphocytes. (b) The colon stem cell in familial adenomatous polyposis (FAP). In this genetic or cell autonomous state, the WNT pathway is activated owing to a functional abnormality in the adenomatous polyposis coli (APC) protein. The defect in this protein permits β-catenin to translocate to the nucleus to activate downstream transcription factors and growth-related targets. This results in the generation of a large number of ‘pre-neoplastic’ colon polyps. (c) The colon stem cell in inflammatory bowel disease. In this state, stem cell self-renewal is driven by extrinsic, or cell non-autonomous, production of cytokines and growth factors in response to injury and subsequent regeneration and repair. The microenvironment, including the monocytes, lymphocytes, fibroblasts and endothelium, all influence the stem cells, which normally participate in tissue repair. However, expanded stem cells also provide targets for further carcinogenic events. Abbreviations: HGF, hepatocyte growth factor; γIFN, gamma interferon; Tcf/Lef, T-cell factor/lymphocyte-enhancing factor; TGF, transforming growth factor; VEGF, vascular endothelial growth factor.
Paper: Colon cancer stem cells: implications for prevention and therapy. Emina H. Huang, et al. Trends Mol Med. ;14(11):503-509. PMC2789402, Figure 1
Pathway figure: Stem cell models in the colon
